The Channel-Forming Syringopeptin (Syringopeptin) Family (TC 1.D.3)
============================================================

Transporter Classification Database family. Class 1: Channels/Pores; subclass 1.D: Non-Ribosomally Synthesized Channels.

Syringopeptins represent a family of related lipodepsipeptide phytotoxins produced by strains of Pseudomonas syringae. The structures of syringopeptin forms SP22 and SP25 are known. The fatty acid can be either 3-hydroxydecanoate or 3-hydroxydodecanoate. Non-protein amino acids present in these toxins include: 2,4-diaminobutyrate, 2,3-dehydroaminobutyrate, allothreonine, and D-amino acids. The structures of both forms (SP22 and SP25) are presented in Bender et al. (1999). Additional isoforms have been identified.

Syringopeptin exhibits similarity to syringomycin in structure, mode of action, and physiological consequences to the plant. For example, it may induce H+:K+ exchange after forming oligomeric pores in the plant plasma membrane, but it can also facilitate Ca2+ entry into the plant cell cytoplasm. It is homolytic and forms ion channels in artificial membranes. This activity causes it to exhibit a spectrum of antimicrobial activities distinct from those of syringomycin. Thus some bacteria are killed by syringopeptin but not syringomycin, while others exhibit the reverse sensitivity. These antibiotics are probably both secreted by an ABC transporter, SyrD of P. syringae.

The generalized transport reaction catalyzed by syringopeptins is: cations (in) cations (out)